Azacitidine
Rodentia, Comparative Toxicogenomics Database, MeSH D001374

Effects on cell and tissue processes:
- Azacitidine results in increased apoptotic process, in PC12 Cells (PMID 9987659)
